# FixJ regulon

Organism: Bradyrhizobium japonicum USDA 110
Source: RegPrecise 3
Regulator type: Transcription factor
Regulation mode: activator
Size: 1 genes in 1 operons
Method: comparative genomics reconstruction; positions are relative to the first gene's start codon

Regulated operons:
Operon fixK
  Sites: CTACGGGGTTCTACGTAA at -93 (score 5.1); GTAAGGCACCCCCCTTAA at -79 (score 4.2)
  fixK (bll2757): Nitrogen fixation and oxygen response transcriptional regulator FixK, Crp family

Biological process: Oxidative stress response
Effector: Oxygen
Regulator family: LuxR
Regulator locus tag: bll2760
Regulog: FixJ - Rhizobiales
